Ybx1 (Y box protein 1)
Mus musculus, PhosphoSitePlus regulatory sites

Protein type: RNA processing; RNA splicing; RNA-binding; Transcription factor
UniProt: P62960

Modified sites with a known effect (3):
- Y70 phosphorylation: WFNVRNGyGFINRND | domain CSD | process: carcinogenesis, induced; translation, induced | PMID 36044842
- Y97 phosphorylation: KKNNPRKyLRSVGDG | domain CSD | process: carcinogenesis, induced; translation, induced | PMID 36044842
- S100 phosphorylation: NPRKYLRsVGDGETV | domain CSD | function: activity, induced; protein degradation; molecular association, regulation; ubiquitination | process: transcription, induced | protein binding: OTUB1 (disrupted) | PMID 35490780; 36241662
